SynGO synapse annotation of Nr3c1
Organism: Rattus norvegicus
Type: Gene Ontology causal activity model
Rationale: Fig.6: "GR and MR labeling at asymmetrical synapses" - "MR-ir and GR-ir was expressed in pre- and postsynaptic sites. Qualitative examination of asymmetrical synapses revealed both GR-ir and MR-ir (MA1-620 and rMR1-18 1D5) at the PSD (Fig. 6B-D) and MR-ir at the presynaptic terminal (Fig. 6D), compared to the primary antibody omitted PSD (Fig. 6A)." Fig.7: "Quantitative analysis of labeling at postsynaptic density of asymmetrical synapses" - "Planned contrasts between the groups revealed a significant difference between the primary antibody omitted control and both MRs and GR (t=10.496; p<.001).". Experimental description: "20 male Sprague-Dawley rats with intact adrenal glands were used in this study"
Gene products: Nr3c1

Annotated activities:
1. activity of Nr3c1 [electron microscopy, immunodetection assay: PMID 21179518]
   occurs in: postsynaptic density, intracellular component (part of glutamatergic synapse (part of amygdala)) [PMID 21179518]